Candidate Homo sapiens genes, from OCR of the figure and alias matching: CTNNB1, BCR, GSK3B, MYC

Caption: Model on Bcr effects on β-catenin. Negative regulation is indicated by bars and positive regulation by arrows. Dotted lines indicate downregulation of c-Myc protein levels by Bcr (). The figure depicts an unstimulated cell (left), Bcr–Abl-expressing tumour cell (middle) and STI-571 effect (right). The thick arrows indicate strong activation of c-Myc. For more details, see text.
Paper: Bcr is a negative regulator of the Wnt signalling pathway. Angelika Ress, et al. EMBO Rep. 2005 Nov;6(11):1095-1100. PMC1371031, Figure 4
Pathway figure: Model on Bcr effects on Beta-catenin
